MNXR132061: reaction in the MetaNetX namespace

Reaction: Methylmercury-L-cysteine (MNXM168355) [side 1] = Methylmercury-L-cysteine (MNXM168355) [side 2]
Mass and charge balanced. Transport between compartments.
Compounds:
- Methylmercury-L-cysteine (MNXM168355; sabiorkM:28834)

The same reaction in each source database:
- SABIO-RK 13460: Methylmercury-L-cysteine [inside] <=> Methylmercury-L-cysteine [outside]
